Organisms with evidence: Escherichia coli str. K-12 substr. MG1655
Source: MetaCyc

Reactions in order:
1. a dodecanoyl-[acp] + α-Kdo-(2->4)-α-Kdo-(2->6)-lipid IVA (E. coli) => α-Kdo-(2->4)-α-Kdo-(2->6)-(lauroyl)-lipid IVA (E. coli) + a soluble [acyl-carrier protein] (EC 2.3.1.241)
   enzyme: lauroyl acyltransferase [Escherichia coli], encoded by lpxL (b1054); inhibited by lauroyl-CoA; located in inner membrane (sensu Gram-negative Bacteria)
2. a myristoyl-[acp] + α-Kdo-(2->4)-α-Kdo-(2->6)-(lauroyl)-lipid IVA (E. coli) => α-D-Kdo-(2→4)-α-D-Kdo-(2→6)-lipid A (E. coli) + a soluble [acyl-carrier protein] (EC 2.3.1.243)
   enzyme: myristoyl-acyl carrier protein-dependent acyltransferase [Escherichia coli], encoded by lpxM (b1855); located in inner membrane (sensu Gram-negative Bacteria), cell wall (sensu Gram-negative Bacteria)

Genes (2): lpxL, lpxM

The pathway described above is: (Kdo)2-lipid A biosynthesis (E. coli)

Identifier: KDO-LIPASYN-PWY
Pathway class: Kdo-lipid A biosynthesis
Part of: superpathway of Kdo2-lipid A biosynthesis
Linked pathways: α-D-Kdo-(2→4)-α-D-Kdo-(2→6)-lipid A (E. coli) -> lipid A-core biosynthesis (E. coli K-12); α-Kdo-(2->4)-α-Kdo-(2->6)-lipid IVA (E. coli) -> Kdo transfer to lipid IVA (E. coli)
Expected taxonomic range: Viridiplantae; Pseudomonadota
